Nde1 (MGI:MGI:1914453)
Organism: Mus musculus
Type: Gene Ontology causal activity model

Annotated activities:
- Nde1 has identical protein binding; input Nde1 [PMID 15571978]
- Nde1 acts causally upstream of or within forebrain development (results in development of cerebral cortex ventricular layer) [PMID 15473967]
- Nde1 acts causally upstream of or within vesicle transport along microtubule (occurs in fibroblast) [PMID 16107726]
- Nde1 acts causally upstream of or within cerebral cortex development [PMID 18469343]
- Nde1 acts causally upstream of or within neuroblast proliferation (occurs in cerebral cortex ventricular layer; acts on population of neuroblast (sensu Vertebrata)) [PMID 15473967]
- Nde1 acts causally upstream of or within microtubule nucleation [PMID 11163258]
- Nde1 has protein binding; input Pde4d [PMID 18983980]
- Nde1 has protein binding; input Atf4 [PMID 18983980]
- Nde1 has protein binding [PMID 18983980]
Other statements:
- Nde1 (located in centrosome) [PMID 15473967]
- Nde1 (located in spindle) [PMID 15473967]
- Nde1 (located in synapse) [PMID 18983980]